# hsa-miR-376a-5p

Organism: Homo sapiens
Source: miRTarBase
Content: experimentally tested microRNA to target interactions; genes are those of the organism named

Repressed targets with strong evidence (5):
- AMFR (autocrine motility factor receptor): Immunoblot, qRT-PCR, Western blot; PMID 23093778
- RAP2A (RAP2A, member of RAS oncogene family): Immunoblot, qRT-PCR, Western blot; PMID 23093778
- SLC16A1 (solute carrier family 16 member 1): Luciferase reporter assay (site TATTCTACTGGCCTGTAATCTACC, AAAGTTAGTATTAAAATCTACA); PMID 17322061
- SRSF11 (serine and arginine rich splicing factor 11): Luciferase reporter assay (site ATCAGTGAAAGCTATCTACC, CGCTTTTAAAATAAGACAAATCTACT); PMID 17322061
- TTK (TTK protein kinase): Luciferase reporter assay (site TACTCTTGAATCCCTGTGGAAATCTAC, TGCTCTTGTGTAATCTACT); PMID 17322061

Tested and not found to be a functional target (4):
- PRPS1 (phosphoribosyl pyrophosphate synthetase 1): Luciferase reporter assay; PMID 17322061
- ZNF513 (zinc finger protein 513): Luciferase reporter assay; PMID 17322061
- ACVR1C (activin A receptor type 1C): Luciferase reporter assay, Reporter assay;Western blot; PMID 21224400
- SNX19 (sorting nexin 19): Luciferase reporter assay; PMID 17322061

Weak evidence from HITS-CLIP, PMID 19536157 (5):
- ALG9 (ALG9 alpha-1,2-mannosyltransferase)
- CDK13 (cyclin dependent kinase 13)
- LOXL2 (lysyl oxidase like 2)
- PROSER2 (proline and serine rich 2)
- SDR9C7 (short chain dehydrogenase/reductase family 9C member 7)

Weak evidence from HITS-CLIP, PMID 23313552 (2):
ZFR CHD9

Weak evidence from HITS-CLIP, PMID 23824327 (6):
DAB2, FCF1, PDIA6, PPM1K, USP22, ZYG11B

Weak evidence from HITS-CLIP, PMID 24374217 (16):
CLTC, COPB2, CSDE1, CZIB, DICER1, DNAJC3, FBXL19, MGAT4A, MTMR4, NUCB2, PHLDB2, PTEN, SMPDL3A, SYNE2, TOGARAM1, URI1

Weak evidence from PAR-CLIP, PMID 20371350 (4):
ALKBH5 APOOL KLHL15 PRKAG1

Weak evidence from PAR-CLIP, PMID 21572407 (4):
PNPO, SLAIN2, UBE2A, VMA21

Weak evidence from PAR-CLIP, PMID 22012620 (8):
- BZW1 (basic leucine zipper and W2 domains 1)
- EYS (EGF-like photoreceptor maintenance factor)
- IKZF2 (IKAROS family zinc finger 2)
- ITGB6 (integrin subunit beta 6)
- POF1B (POF1B actin binding protein)
- PTPN4 (protein tyrosine phosphatase non-receptor type 4)
- SOX11 (SRY-box transcription factor 11)
- SRPK1 (SRSF protein kinase 1)

Weak evidence from PAR-CLIP, PMID 22291592 (1):
- POLI (DNA polymerase iota)

Weak evidence from PAR-CLIP, PMID 23446348 (5):
CREB1, E2F7, H1-0, SMARCE1, SRSF4

Weak evidence from PAR-CLIP, PMID 23592263 (7):
LPP, NDUFC2-KCTD14, PTMA, PTPRJ, RWDD2A, SPATA13, ZFP36L1

Weak evidence from PAR-CLIP, PMID 26701625 (3):
CSNK1A1 NAB2 POLE3
